Pathway figure: SUMO-Specific Protease 2 Is Essential for Modulating p53-Mdm2 in Development of Trophoblast Stem Cell Niches and Lineages
Paper: SUMO-Specific Protease 2 Is Essential for Modulating p53-Mdm2 in Development of Trophoblast Stem Cell Niches and Lineages. Shang-Yi Chiu, et al. PLoS Biol. 2008 Dec;6(12):e310. PMC2602722, Figure 11
Automatic matches of the figure's words to Homo sapiens gene names (unchecked): SENP2, TGM2, TP53, MDM2

Caption: (A) Diagram illustrating the p53–Mdm2 circuit regulated by SENP2 in the trophoblast cell cycle. Stimulation of Mdm2 by SENP2 leads to degradation of p53. Cellular levels of p53 control the G–S transition that has a dual role in TGC development. The G–S phase is required for both mitotic division (cell cycle: G1, S, G2, and M) and endoreduplication (endocycle: G and S only) during expansion of trophoblast stem cells and maturation of trophoblasts, respectively. Although a low p53 level is essential for stem cell proliferation, inhibition of p53 is required upon differentiation.(B) Schematic representation for the mechanism underlying the regulation of p53 and Mdm2 by the SUMO pathway. SENP2 activates Mdm2 by removing SUMO that permits the modulation of p53 by Mdm2 in the nucleus. The ubiquitin-conjugated p53 is then degraded in the cytoplasm.
